Ortholog: propionyl-CoA carboxylase
KEGG ortholog K15052
EC: 6.4.1.3, 2.1.3.15

## Reactions catalysed
ATP + Propanoyl-CoA + HCO3- <=> ADP + Orthophosphate + (S)-Methylmalonyl-CoA (R01859)

## Pathways
Carbon fixation pathways in prokaryotes (map00720)
Metabolic pathways (map01100)
Microbial metabolism in diverse environments (map01120)
Carbon metabolism (map01200)

## Modules
3-Hydroxypropionate bi-cycle (M00376)

## Functional classification
Enzymes > 2. Transferases > 2.1  Transferring one-carbon groups > 2.1.3  Carboxy- and carbamoyltransferases > 2.1.3.15  acetyl-CoA carboxytransferase
Enzymes > 6. Ligases > 6.4  Forming carbon-carbon bonds > 6.4.1  Ligases that form carbon-carbon bonds (only sub-subclass identified to date) > 6.4.1.3  propionyl-CoA carboxylase

## Cross-references
COG: COG4799
GO: 0004658

## References
Menendez C et al. Presence of acetyl coenzyme A (CoA) carboxylase and propionyl-CoA carboxylase in autotrophic Crenarchaeota and indication for operation of a 3-hydroxypropionate cycle in autotrophic carbon fixation. J Bacteriol 181:1088-98 (1999) PMID:9973333
